alpha-L-FucNAc-(1->3)-alpha-D-GlcNAc-PP-Und (cpd47377) in ModelSEED biochemistry

formula C71H116N2O16P2, charge -2, mass 1315.649; SMILES CC(=O)N[C@@H]1[C@H](O[C@H]2[C@H](O)[C@@H](CO)O[C@H](OP(=O)([O-])OP(=O)([O-])OC/C=C(/C)CC/C=C(/C)CC/C=C(/C)CC/C=C(/C)CC/C=C(/C)CC/C=C(/C)CC/C=C(/C)CC/C=C(/C)CC/C=C(\C)CC/C=C(\C)CCC=C(C)C)[C@@H]2NC(C)=O)O[C@@H](C)[C@@H](O)[C@H]1O; InChIKey CHXLNLTWVUVWTA-HUXRSDHRSA-L

Synonyms: alpha-L-N-acetyl-L-fucosaminyl-(1->3)-N-acetyl-alpha-D-glucosaminyl-diphospho-ditrans,octacis-undecaprenol

MetaCyc CPD-24045

Formed in:
- Undecaprenyl diphospho N-acetyl-glucosamine + UDP-N-acetyl-beta-L-fucosamine <=> UDP + H+ + alpha-L-FucNAc-(1->3)-alpha-D-GlcNAc-PP-Und (rxn58862)
Consumed in:
- UDP-N-acetyl-beta-L-fucosamine + alpha-L-FucNAc-(1->3)-alpha-D-GlcNAc-PP-Und <=> UDP + H+ + alpha-L-FucNAc-(1->3)-alpha-L-FucNAc-(1->3)-alpha-D-GlcNAc-PP-Und (rxn59110)
- UDP-D-galactopyranose + alpha-L-FucNAc-(1->3)-alpha-D-GlcNAc-PP-Und <=> UDP + H+ + beta-D-Gal-(1->3)-alpha-L-FucNAc-(1->3)-alpha-D-GlcNAc-PP-undecaprenol (rxn59873)